Organism: Shewanella oneidensis (strain ATCC 700550 / JCM 31522 / CIP 106686 / LMG 19005 / NCIMB 14063 / MR-1)

Sub-pathway: GMP from XMP (L-Gln route)
Step 1 of 1: GMP synthase [glutamine-hydrolyzing], gene guaA (SO_3292), UniProt Q8EC52, EC 6.3.5.2
  XMP + L-glutamine + ATP + H2O = GMP + L-glutamate + AMP + diphosphate + 2 H(+) [RHEA:11680]
  Evidence for the pathway: by sequence model

Pathway: GMP biosynthesis (purine metabolism) in Shewanella oneidensis (strain ATCC 700550 / JCM 31522 / CIP 106686 / LMG 19005 / NCIMB 14063 / MR-1).
